Organism: Sphingopyxis alaskensis (strain DSM 13593 / LMG 18877 / RB2256) (Sphingomonas alaskensis)

Sub-pathway: chorismate from D-erythrose 4-phosphate and phosphoenolpyruvate
Step 4 of 7: Shikimate dehydrogenase (NADP(+)), gene aroE (Sala_2840), UniProt Q1GP77, EC 1.1.1.25
  shikimate + NADP(+) = 3-dehydroshikimate + NADPH + H(+) [RHEA:17737]
  Evidence for the pathway: by sequence model
Step 6 of 7: 3-phosphoshikimate 1-carboxyvinyltransferase, gene aroA (Sala_1493), UniProt Q1GT16, EC 2.5.1.19
  3-phosphoshikimate + phosphoenolpyruvate => 5-O-(1-carboxyvinyl)-3-phosphoshikimate + phosphate [RHEA:21256]
  Location: Cytoplasm
  Function: Catalyzes the transfer of the enolpyruvyl moiety of phosphoenolpyruvate (PEP) to the 5-hydroxyl of shikimate-3-phosphate (S3P) to produce enolpyruvyl shikimate-3-phosphate and inorganic phosphate.
  Evidence for the pathway: by sequence model
Step 7 of 7: Chorismate synthase, gene aroC (Sala_0659), UniProt Q1GVE2, EC 4.2.3.5
  5-O-(1-carboxyvinyl)-3-phosphoshikimate = chorismate + phosphate [RHEA:21020]
  Cofactors: FMNH2
  Evidence for the pathway: by sequence model

Pathway: chorismate biosynthesis (metabolic intermediate biosynthesis) in Sphingopyxis alaskensis (strain DSM 13593 / LMG 18877 / RB2256) (Sphingomonas alaskensis).
